Complex: PELI1-IRAK4-IRAK1-TRAF6 complex, IL-1-induced
Species: Homo sapiens
Database: CORUM
Description: The PELI1-IRAK-IRAK4-TRAF6 signaling complex is likely to be intermediate, located between the IL-1 receptor complex and the TAK1 complex in the IL-1 pathway.
Functions: interleukin-1-mediated signaling pathway
Cell line: HEK293 cells
Purification: coimmunoprecipitation
Reference: PMID 12496252

Subunits (4):
- IRAK1 (interleukin 1 receptor associated kinase 1): Interleukin-1 receptor-associated kinase 1
- IRAK4 (interleukin 1 receptor associated kinase 4): Interleukin-1 receptor-associated kinase 4
- PELI1 (pellino E3 ubiquitin protein ligase 1): E3 ubiquitin-protein ligase pellino homolog 1
- TRAF6 (TNF receptor associated factor 6): TNF receptor-associated factor 6
